Drug group: Ganirelix
KEGG drug group DG00504

Members
* D08010  Ganirelix (INN)
* D04302  Ganirelix acetate (JAN/USAN)  <JP/US>

Comment
* ATC code: H01CC01
